PA3345 regulon
Pseudomonas aeruginosa PAO1, Abasy Atlas

Regulator gene: hypothetical protein

Activated targets (1):
- PA3347, hypothetical protein: strong evidence

Repressed targets (1):
- PA3346, two-component response regulator: strong evidence
